Regulator: NSD2 (nuclear receptor binding SET domain protein 2)
Species: Homo sapiens
Database: CollecTRI2
Regulator class: DNA-binding transcription factor
Content: signed links from curated resources and from text mining of abstracts (ExTRI2); counts in brackets are statements of an increase or a decrease

Targets with no sign in the literature, given a positive sign by the database's default rules (4):
- AR (androgen receptor): TRRUST; PMID 19481544
- ID1 (inhibitor of DNA binding 1): TRRUST; PMID 16115125
- SLAMF7 (SLAM family member 7): NTNU Curated; PMID 23900284
- CDKN2A (cyclin dependent kinase inhibitor 2A): HTRI; PMID 19340300
